2-acetoxy-5-(2-4-(trifluoromethyl)phenethylamino)benzoic acid
Rattus norvegicus, Comparative Toxicogenomics Database, MeSH C575483

Interactions in context:
- 2-acetoxy-5-(2-4-(trifluoromethyl)phenethylamino)benzoic acid inhibits the reaction [[Ceruletide co-treated with Lipopolysaccharides] results in increased expression of TNF mRNA] (PMID 22575522)

Effects on cell and tissue processes:
- 2-acetoxy-5-(2-4-(trifluoromethyl)phenethylamino)benzoic acid inhibits the reaction [[Ceruletide co-treated with Lipopolysaccharides] results in increased lipid oxidation], in Plasma (PMID 22575522)
- 2-acetoxy-5-(2-4-(trifluoromethyl)phenethylamino)benzoic acid inhibits the reaction [[[Ceruletide co-treated with Lipopolysaccharides] results in increased lipid oxidation] which results in increased abundance of Malondialdehyde], in Plasma (PMID 22575522)
- 2-acetoxy-5-(2-4-(trifluoromethyl)phenethylamino)benzoic acid inhibits the reaction [[Ceruletide co-treated with Lipopolysaccharides] results in increased positive regulation of cellular extravasation], in Pancreas (PMID 22575522)
- 2-acetoxy-5-(2-4-(trifluoromethyl)phenethylamino)benzoic acid inhibits the reaction [[Ceruletide co-treated with Lipopolysaccharides] results in increased positive regulation of necrotic cell death], in Pancreas (PMID 22575522)
- 2-acetoxy-5-(2-4-(trifluoromethyl)phenethylamino)benzoic acid inhibits the reaction [[Ceruletide co-treated with Lipopolysaccharides] results in increased positive regulation of nitric oxide biosynthetic process], in Plasma (PMID 22575522)
- 2-acetoxy-5-(2-4-(trifluoromethyl)phenethylamino)benzoic acid inhibits the reaction [[Ceruletide co-treated with Lipopolysaccharides] results in increased positive regulation of prostaglandin secretion], in Plasma (PMID 22575522)
- 2-acetoxy-5-(2-4-(trifluoromethyl)phenethylamino)benzoic acid inhibits the reaction [[[Ceruletide co-treated with Lipopolysaccharides] results in increased positive regulation of prostaglandin secretion] which results in increased secretion of Dinoprostone], in Plasma (PMID 22575522)
